Management of High-Grade Coronary Artery Disease and Concomitant Glanzmann Thrombasthenia
Management of High-Grade Coronary Artery Disease and Concomitant Glanzmann Thrombasthenia. Katie P. Truong, et al. JACC Case Rep. 2021 Oct 20;3(14):1625-1629. PMC8543141, F4

Platelet Aggregation Mechanism of ActionThe platelet aggregation pathway involves activation of the glycoprotein (Gp) IIb/IIIa receptor, which leads to irreversible binding of platelets together. Glanzmann thrombasthenia is caused by a deficiency of this receptor, and medications such as abciximab block this receptor. Figure created with Biorender.com. ADP = adenosine diphosphate.
